A compound

Properties:
Formula: C8H7NO
Exact mass: 133.0528
Mol weight: 133.15

Reactions:
this compound + Oxygen + [Reduced NADPH---hemoprotein reductase] <=> (S)-4-Hydroxymandelonitrile + [Oxidized NADPH---hemoprotein reductase] + H2O (R02708, EC 1.14.14.37)
(Z)-4-Hydroxyphenylacetaldoxime <=> this compound + H2O (R04306, EC 1.14.14.37)

This compound is 4-Hydroxyphenylacetonitrile.
KEGG compound C03766
Also called: 4-Hydroxybenzyl cyanide

Cross-references:
CAS: 14191-95-8
PubChem: 6522
ChEBI: 16667
KNApSAcK: C00029532
PDB-CCD: 3AQ[PDBj]
J-GLOBAL: J90.701D
